Organism: Mammalia
Source: CORUM 5.0

Subunits:
1. Lin7b
2. PALS1
3. Patj

Complex: Lin7b-MPP5-Patj complex